Reaction: S-Adenosyl-L-homocysteine + Ubiquinone <-> S-Adenosyl-L-methionine + 2-Hexaprenyl-3-methyl-5-hydroxy-6-methoxy-1,4-benzoquinone (SABIO-RK)